Organism: Paraburkholderia xenovorans (strain LB400)

Sub-pathway: succinate from succinyl-CoA (ligase route)
Step 1 of 1: Succinate--CoA ligase [ADP-forming] subunit beta, gene sucC (Bxeno_A3722), UniProt Q13UH9, EC 6.2.1.5
  succinyl-CoA + ADP + phosphate => succinate + ATP + CoA [RHEA:17661]
  succinyl-CoA + GDP + phosphate => GTP + succinate + CoA [RHEA:22120]
  Cofactors: Mg(2+)
  Function: Succinyl-CoA synthetase functions in the citric acid cycle (TCA), coupling the hydrolysis of succinyl-CoA to the synthesis of either ATP or GTP and thus represents the only step of substrate-level phosphorylation in the TCA. The beta subunit provides nucleotide specificity of the enzyme and binds the substrate succinate, while the binding sites for coenzyme A and phosphate are found in the alpha subunit.
  Evidence for the pathway: by sequence model

Pathway: tricarboxylic acid cycle (carbohydrate metabolism) in Paraburkholderia xenovorans (strain LB400).
